MNXR164111: reaction in the MetaNetX namespace

Reaction: coelenterazine disulfonate dioxetanone (MNXM1112429) = CO2 (MNXM13) + excited-state coelenteramide disulfonate anion (MNXM818598)
Mass and charge balanced.
Compounds:
- coelenterazine disulfonate dioxetanone (MNXM1112429; metacycM:CPD-20238), C26H18N3O11S2, charge -3, SMILES O=C1OOC1(CC1=CC=C(OS(=O)(=O)[O-])C=C1)[N-]C1=NC=C(C2=CC=C(OS(=O)(=O)[O-])C=C2)N=C1CC1=CC=CC=C1
- CO2 (MNXM13; chebi:16526), CO2, charge 0, SMILES O=C=O
- excited-state coelenteramide disulfonate anion (MNXM818598; metacycM:CPD-20265), C25H18N3O9S2, charge -3, SMILES O=C(CC1=CC=C(OS(=O)(=O)[O-])C=C1)[N-]C1=NC=C(C2=CC=C(OS(=O)(=O)[O-])C=C2)N=C1CC1=CC=CC=C1

The same reaction in each source database:
- MetaCyc RXN-18873: coelenterazine disulfonate dioxetanone => excited-state coelenteramide disulfonate anion + CO2
